Receptor: PDGFRB
Organism: Homo sapiens
Protein name: Platelet-derived growth factor receptor beta

Ligands in cell-cell communication lists:
1. PDGFB (Platelet-derived growth factor subunit B): listed by Baccin 2019 (via LIANA), CellCall (via LIANA), CellChatDB (via LIANA), CellChatDB v2, CellPhoneDB (via LIANA), CellPhoneDB v5, CellTalkDB, Cellinker (via LIANA), ConnectomeDB2025, EMBRACE (via LIANA), HPMR (via LIANA), ICELLNET (via LIANA), ICELLNET v2, LRdb, NicheNet v1, NicheNet v2, OmniPath ligrecextra, Pavlicev 2017, Qiao 2014, Ramilowski 2015, Raredon 2019, connectomeDB2020, iTALK; PDGF signalling; secreted signaling; Signaling by Platelet-derived growth factor; ligand-receptor; Cytokine: RTK; secreted ligand; inferred from the human pair; literature supported; stimulation; growth factor; PDGF; PMID 15207812, 15207811, 9739761, 2850496, 11903042, 11297552, 17981115, 28267575, 7679113, 20534510, 10806482, 30150707, 20577048, 16189514, 11331882
2. PDGFD (Platelet-derived growth factor D): listed by Baccin 2019 (via LIANA), CellCall (via LIANA), CellChatDB (via LIANA), CellChatDB v2, CellPhoneDB (via LIANA), CellPhoneDB v5, CellTalkDB, Cellinker (via LIANA), ConnectomeDB2025, EMBRACE (via LIANA), ICELLNET v2, LRdb, NicheNet v1, NicheNet v2, OmniPath ligrecextra, Ramilowski 2015, Raredon 2019, connectomeDB2020, iTALK; PDGF signalling; secreted signaling; Signaling by Platelet-derived growth factor; ligand-receptor; Cytokine: RTK; secreted ligand; literature supported; stimulation; growth factor; PDGF; PMID 15207812, 11331881, 15207811, 14514732, 28267575, 21098708, 23331499
3. PDGFA (Platelet-derived growth factor subunit A): listed by Baccin 2019 (via LIANA), CellCall (via LIANA), CellChatDB (via LIANA), CellChatDB v2, CellTalkDB, Cellinker (via LIANA), EMBRACE (via LIANA), Kirouac 2010 (via LIANA), LIANA consensus, LRdb, NicheNet v1, NicheNet v2, OmniPath ligrecextra, Ramilowski 2015, iTALK; PDGF signalling; secreted signaling; putative; stimulation; growth factor; PMID 15207812, 25737405, 7679113
4. PDGFC (Platelet-derived growth factor C): listed by Baccin 2019 (via LIANA), CellCall (via LIANA), CellTalkDB, ConnectomeDB2025, EMBRACE (via LIANA), LIANA consensus, LRdb, NicheNet v1, NicheNet v2, OmniPath ligrecextra, Ramilowski 2015, connectomeDB2020, iTALK; secreted ligand; putative; predicted; stimulation; growth factor; PMID 32196115, 19795151, 11297552, 23331499
5. MFGE8 (Lactadherin): listed by CellTalkDB, Cellinker (via LIANA), EMBRACE (via LIANA), LIANA consensus, LRdb, NicheNet v2, OmniPath ligrecextra, Ramilowski 2015, connectomeDB2020, iTALK; secreted ligand; literature supported; PMID 21868707
6. PDAP1 (28 kDa heat- and acid-stable phosphoprotein): listed by CellTalkDB, Cellinker (via LIANA), EMBRACE (via LIANA), LIANA consensus, LRdb, OmniPath ligrecextra, Ramilowski 2015, iTALK; literature supported; PMID 26198319, 32196115, 11331882, 16189514
7. KRTAP4-12 (Keratin-associated protein 4-12): listed by Cellinker (via LIANA), LRdb, OmniPath ligrecextra, Ramilowski 2015, iTALK; literature supported; PMID 16189514, 16713569
8. SI (Sucrase-isomaltase, intestinal): listed by Baccin 2019 (via LIANA), EMBRACE (via LIANA), NicheNet v2
9. VEGFA (Vascular endothelial growth factor A, long form): listed by CellCall (via LIANA), ConnectomeDB2025, NicheNet v1; predicted; PMID 29180757
10. COPA (Coatomer subunit alpha): listed by NicheNet v1, Qiao 2014; predicted
11. EFNA4 (Ephrin-A4): listed by CellCall (via LIANA), Cellinker (via LIANA)
12. NRP1 (Neuropilin-1): listed by Cellinker (via LIANA), NicheNet v2
13. PLEKHO2 (Pleckstrin homology domain-containing family O member 2): listed by NicheNet v1, NicheNet v2
14. 24-Epibrassinolide: listed by MetaLinksDB; metabolite binding; score 339
15. CAV1 (Caveolin-1): listed by Cellinker (via LIANA)
16. D-Mannose: listed by MetaLinksDB; metabolite binding; score 439
17. Erlotinib: listed by MetaLinksDB; metabolite binding; score 617
18. FCGR2A (Low affinity immunoglobulin gamma Fc region receptor II-a): listed by Cellinker (via LIANA)
19. Fumaric acid: listed by MetaLinksDB; metabolite binding; score 493
20. ITGB1 (Integrin beta-1): listed by NicheNet v1; predicted
21. KITLG (Kit ligand): listed by CellCall (via LIANA)
22. L-2,4-diaminobutyric acid: listed by MetaLinksDB; metabolite binding; score 428
23. LRIG2 (Leucine-rich repeats and immunoglobulin-like domains protein 2): listed by ConnectomeDB2025; PMID 30015847
24. Lapatinib: listed by MetaLinksDB; metabolite binding; score 505
25. PIK3CB (Phosphatidylinositol 4,5-bisphosphate 3-kinase catalytic subunit beta isoform): listed by NicheNet v1; predicted
26. PTPRC (Receptor-type tyrosine-protein phosphatase C): listed by NicheNet v1; predicted
27. SH2B3 (SH2B adapter protein 3): listed by Cellinker (via LIANA)
28. Sunitinib: listed by MetaLinksDB; metabolite binding; score 999; metabolite inhibition
29. beta-Sitostenone: listed by MetaLinksDB; metabolite binding; score 471
30. platelet-derived growth factor beta polypeptide (PDGFA): listed by Kirouac 2010